predicted 2Fe-2S cluster-containing protein (yeaW, b1802, UniProt P0ABR7)

Organism: Escherichia coli K-12 MG1655
EC: 1.14.13.239

Reactions:
Aniline => Pyrocatechol (PW_R002443)
Nitrobenzene => Pyrocatechol (PW_R002444)
Resveratrol <=> Piceatannol
4-Nitrocatechol + Oxygen + 3 Hydrogen ion <=> Benzene-1,2,4-triol + Nitrite + Water
alpha-Pinene + Reduced acceptor + Oxygen <=> Myrtenol + Water + Acceptor
alpha-Pinene + Oxygen + 2 Hydrogen ion + 2 e- <=> Pinocarveol + Water
Bisphenol A + NADH + Hydrogen ion + Oxygen <=> 1,2-Bis(4-hydroxyphenyl)-2-propanol + NAD + Water
2,2-Bis(4-hydroxyphenyl)-1-propanol + NADH + Hydrogen ion + Oxygen <=> 2,3-Bis(4-hydroxyphenyl)-1,2-propanediol + NAD + Water
Anthracene + Oxygen + 2 Hydrogen ion + 2 e- <=> Anthracene-9,10-dihydrodiol
Phenylboronic acid + Oxygen <=> Phenol + Boric acid
Aniline + Oxygen <=> Pyrocatechol + Ammonia
Nitrobenzene + Oxygen <=> Pyrocatechol + Nitrite
Bis(4-hydroxyphenyl)methane <=> Bis(4-hydroxyphenyl)methanol
4,4'-Dihydroxybenzophenone <=> 4-Hydroxyphenyl-4-hydroxybenzoate
4-Nitrocatechol => Benzene-1,2,4-triol
Phenylboronic acid => 3-Cresol

Metabolites:
Ammonia; Hydrogen ion; NAD; NADH; Nitrite; Oxygen; Phenol; Pyrocatechol; Water